lef1 (ZFIN:ZDB-GENE-990714-26)
Organism: Danio rerio
Type: Gene Ontology causal activity model

Annotated activities:
- lef1 acts causally upstream of or within neural crest cell migration [mutant phenotype: PMID 16228014]
- lef1 acts causally upstream of or within posterior lateral line neuromast development [mutant phenotype: PMID 23637337]
- lef1 acts causally upstream of or within caudal fin development [mutant phenotype: PMID 21862556]
- lef1 acts causally upstream of or within somitogenesis [mutant phenotype: PMID 19517013]
- lef1 acts causally upstream of or within forebrain neuron differentiation [mutant phenotype: PMID 18799544]
- lef1 acts causally upstream of or within hypothalamus development [mutant phenotype: PMID 17050627]
- lef1 acts causally upstream of or within muscle cell development [mutant phenotype: PMID 19517013]
- lef1 acts causally upstream of or within positive regulation of neurogenesis [mutant phenotype: PMID 22975330]
- lef1 acts causally upstream of or within neurogenesis [genetic interaction: PMID 19946145]
- lef1 acts causally upstream of or within regulation of retinoic acid biosynthetic process [genetic interaction: PMID 20850014]
- lef1 acts causally upstream of or within canonical Wnt signaling pathway [mutant phenotype: PMID 21862557]
- lef1 acts causally upstream of or within regulation of cell proliferation involved in tissue homeostasis [mutant phenotype: PMID 21862557]
- lef1 acts causally upstream of or within fin regeneration [mutant phenotype: PMID 19015519]
- lef1 acts causally upstream of or within hypothalamus cell differentiation [mutant phenotype: PMID 22975330]
- lef1 acts causally upstream of or within fin morphogenesis [mutant phenotype: PMID 22975330]
- lef1 acts causally upstream of or within positive regulation of gene expression [mutant phenotype: PMID 18950487]
- lef1 acts causally upstream of or within fin development [mutant phenotype: PMID 21862557]
- lef1 acts causally upstream of or within posterior lateral line neuromast deposition [mutant phenotype: PMID 21862556]
- lef1 acts causally upstream of or within pectoral fin development [mutant phenotype: PMID 21862556]
- lef1 acts causally upstream of or within posterior lateral line development [mutant phenotype: PMID 21862556]
- lef1 has sequence-specific DNA binding; input foxp2 [physical interaction: PMID 18950487]